A lipid-related gene of Danio rerio (LIPID MAPS Proteome Database).

GO function: lipid transporter activity (IEA)
Domains: Lipid transport protein, N-terminal; Lipid transport protein, beta-sheet shell; Vitellinogen, beta-sheet N-terminal; Vitellinogen, open beta-sheet; Vitellinogen, open beta-sheet, subdomain 1; Vitellinogen, open beta-sheet, subdomain 2; Vitellinogen, superhelical; Vitellinogen_b-sht_shell

Name of this entry: vtg7, vitellogenin 7 (Danio rerio).